MNXR203565: reaction in the MetaNetX namespace

Reaction: alpha-D-mannose 6-phosphate = 2-deoxy-4-epi-scyllo-inosose + phosphate
Mass and charge balanced.

The same reaction in each source database:
- Rhea 82407: D-mannose 6-phosphate = 2-deoxy-4-epi-scyllo-inosose + phosphate
